Possible Homo sapiens genes, matched automatically to the figure's text: MAPK14, MAPK11, MMP9, CDK4, TGFB3, KRAS, MAPK9, MAPK8, MAPK10, HRAS, MAPK13, TGFB1, NRAS, TGFB2, MAPK12

Caption: Different modes of Smad phosphoisoform signaling in normal epithelium and neoplasms. Ligand-dependent pSmad3L signaling in normal epithelial cells (A) gives way to constitutive pSmad3L signaling in tumor cells (B). (A) In normal epithelial cells, the RTK activated by growth factor (GF) results in activation of the Ras/MAPK pathway, further leading to mitogenic pSmad3L signaling. pSmad3L forms a heterodimeric complex with Smad4, and moves to the nucleus (supplementary Figure S1 is available at Carcinogenesis Online). The nuclear Smad oligomer binds to DNA and associates with other TFs to transmit a mitogenic signal by upregulating transcription of c-Myc gene (supplementary Figures S2 and S3 are available at Carcinogenesis Online). In normal epithelial cells, pSmad3L appears only transiently in response to GFs such as epidermal growth factor (left) and is rapidly reversed to cytostatic pSmad3C signaling once GFs are absent (right). (B) In tumor cells, somatic mutants such as a hyperactive Ras mutant constitutively induce the phosphorylation of Smad3 at its linker region; this pSmad3L loses sensitivity to growth inhibition by pSmad3C (left). In this case, pSmad3L continues to transmit its mitogenic signal even without extracellular GFs (right; supplementary Figure S2 is available at Carcinogenesis Online). Protumorigenic TGF-β signaling: involvement of the pSmad2L/C (C) and pSmad3L/C (D) pathways. (C) Ras activates MAPK, which phosphorylates Smad2L and Smad3L (left). After the COOH-tail phosphorylation of cytoplasmic pSmad2L by TβRI, pSmad2L/C undergoes translocation to the nucleus, where it interacts with pSmad3L and Smad4. Together with TFs, the heterotrimeric complex of pSmad2L/C and pSmad3L with Smad4 stimulates MMP-9 transcription and cellular invasion (right). (D) TGF-β inhibits cell growth by downregulating c-Myc oncoprotein via the pSmad2C and pSmad3C pathways (left); TGF-β signaling in turn enhances cell growth by upregulating c-Myc via the CDK4-dependent pSmad2L/C and pSmad3L/C pathways (right).
Paper: Smad phosphoisoform signaling specificity: the right place at the right time. Koichi Matsuzaki. Carcinogenesis. 2011 Nov;32(11):1578-1588. PMC3204345, Fig. 2
Pathway figure: Different modes of Smad phosphoisoform signaling in normal epithelium and neoplasms
